Relations between molecules in a Homo sapiens pathway from NetPath.
The pairs below are inferred automatically from reactions and complexes. Any citations are for those, not for the pair itself.

- CREBBP changes the state of H3C13, H3C14, H3C15 [PMID 8967953, 9288740, 9294190, 10887150, 11509556, 15313412 and 4 more]; STAT6 [PMID 11509556].
- EP300 changes the state of H3C13, H3C14, H3C15 [PMID 8945521, 9288740, 9590171, 9880483, 11509556, 15313412 and 5 more]; STAT6 [PMID 11509556].
- JAK1 changes the state of STAT6 [PMID 7544011, 7574495, 7760829, 8085155, 8602264, 8609418 and 16 more].
- FES controls phosphorylation of IRS1 [PMID 10856136]; IRS2 [PMID 7721786, 10856136].
- JAK1 controls phosphorylation of FES [PMID 11160325]; IL4R [PMID 8804422, 9181473, 10856136, 12704343, 12791978, 15464449 and 3 more]; INPP5D [PMID 10875931, 12204103]; STAT6 [PMID 7544011, 7760829, 8085155, 8602264, 8609418, 9045682 and 12 more].
- JAK3 controls phosphorylation of FES [PMID 11160325].
- MAPK11 controls phosphorylation of ATF2 [PMID 7535770, 7737129, 7737130, 7824938, 7839144, 10085140 and 80 more].
- MAPK14 controls phosphorylation of ATF2 [PMID 7535770, 7737129, 7737130, 7824938, 7839144, 9763608 and 84 more]; ELK1 [PMID 8262053, 8688081, 8887554, 9130707, 10637505, 11145955 and 23 more].
- PRKCZ controls phosphorylation of JAK1 [PMID 15526032, 16322752].
- Found in complexes with one another: CREBBP, EP300 [PMID 8995708, 9267036, 9584200, 15546612].
- Found in complexes with one another: CREBBP, SND1.
- Found in complexes with one another: EP300, NCOA3 [PMID 9267036].
- Found in complexes with one another: GRB2, SOS1 [PMID 8112292, 9489702, 9716598, 11071869, 11377828, 11777939 and 6 more].
- Found in complexes with one another: IL4, IL4R [PMID 8266078, 15464449, 15561601, 18502398].
- Found in complexes with one another: INPP5D, SHC1.
- Found in complexes with one another: PIK3CA, PIK3CD.
- Found in complexes with one another: PIK3R1, PIK3R2.
- AKT1 interacts with SYK [PMID 19783684].
- BAD interacts with BCL2L1 [PMID 7834748, 8929531, 9305851, 9388232, 9389483, 9824152 and 38 more].
- CBL interacts with PIK3R1 [PMID 7499208, 7544353, 7642581, 7791764, 8612729, 8621719 and 52 more]; PIK3R2 [PMID 7499208, 7629144, 8621719, 8662998, 8995358, 9092574 and 11 more].
- CD40 interacts with IL4R [PMID 12207328].
- Each of CEBPA, CEBPB interacts with STAT6 [PMID 9712049, 12234934].
- CREBBP interacts with STAT6 [PMID 11574547, 15695802, 31554795].
- CXCR4 interacts with GRK3, PTK2 [PMID 11668182].
- DOK2 interacts with IL4R [PMID 9697832, 10856136]; RASA1 [PMID 9478921, 9697832, 10358772, 10428862, 10508618, 10822173].
- EP300 interacts with STAT6 [PMID 10373589, 10454341, 15145939, 17237818, 23461825].
- ETS1 interacts with STAT6 [PMID 15199062].
- FES interacts with IL4R [PMID 7518439, 8916957, 10358772]; JAK1 [PMID 11160325, 20697558]; PIK3R1 [PMID 8916957, 8954948]; PIK3R2 [PMID 8954948].
- GAB2 interacts with PIK3R1 [PMID 9660791, 9885561, 9973481, 10068651, 10849428, 10871282 and 13 more]; PIK3R2 [PMID 9660791, 9973481, 10068651, 10849428, 10982827, 11334882 and 3 more]; PTPN11 [PMID 8596638, 9660791, 9885561, 10068651, 10391903, 10788507 and 24 more].
- GRB2 interacts with INPP5D [PMID 8723348, 9108392, 10748054, 10891441, 11453982, 12149229 and 2 more]; IRS1 [PMID 7486683, 7488107, 7629070, 7862167, 8388384, 8491186 and 8 more]; IRS2 [PMID 7559579, 10358772, 11305324, 11384880, 11788580, 16030287 and 3 more]; SHC1 [PMID 7505797, 7514169, 7515480, 7516467, 7524086, 7529871 and 115 more].
- H3-4 interacts with STAT6 [PMID 11509556].
- IL13 interacts with IL4R [PMID 7721786, 11313257, 11709756, 18243101, 22952195, 33961781].
- IL13RA1 interacts with IL4R [PMID 8910586, 16682236, 18243101].
- IL2RG interacts with IL4R [PMID 7721786, 8266076, 8266078, 10856136, 12242343, 18243101]; IL4 [PMID 8266078, 9799097, 10856136, 18243101]; JAK3 [PMID 7568005, 7721895, 7973657, 7973658, 7973659, 9553136 and 3 more].
- IL4 interacts with IL4R [PMID 7721786, 8266078, 8303077, 9874253, 10219247, 10850446 and 3 more].
- IL4R interacts with INPP5D, PTPN11 [PMID 10358772, 11714803]; IRS1 [PMID 7935368, 8124718, 8599766, 9181473]; IRS2 [PMID 8266078, 8954948, 10233717, 10856136, 17200144]; JAK1 [PMID 11127821, 12133952, 12242343, 28514442, 33961781]; JAK2 [PMID 8609418, 10358772]; JAK3 [PMID 7538655, 9181473, 12207328]; PRKCZ [PMID 15526032]; PTPN6 [PMID 9392697, 10358772, 11714803, 27742835]; SHC1 [PMID 10652211, 11714803, 16030287]; SOCS5 [PMID 12242343, 19879803]; STAT6 [PMID 8816495, 9392697, 9651359, 10358772, 11313257, 15661890 and 1 more]; SYK [PMID 19783684].
- INPP5D interacts with JAK1, JAK3 [PMID 10358772, 10875931]; SHC1 [PMID 8643691, 10194451, 10358772, 10570274, 10704825, 10748054 and 8 more].
- IRS1 interacts with JAK1 [PMID 7499365, 7544789, 9492017, 10358772, 11162588]; JAK3 [PMID 7499365, 9233603, 10358772]; PIK3R1 [PMID 1334490, 1381348, 7486683, 7499365, 7659087, 7680095 and 44 more]; PIK3R2 [PMID 7499365, 7862167, 9624169, 10358772, 11120660, 11172806 and 9 more]; PTPN11 [PMID 7513703, 8505282, 9535915, 9756938, 10358772, 11781100 and 2 more]; SOS1 [PMID 7862167, 10358772].
- IRS2 interacts with JAK1, JAK3 [PMID 7499365, 10358772]; PIK3R1 [PMID 1334461, 8910607, 8954948, 9181473, 9233603, 9334184 and 20 more]; PIK3R2 [PMID 1334461, 8954948, 9181473, 9624169, 9651378, 10358772 and 6 more]; PTPN11 [PMID 8910607, 10358772, 11788580].
- JAK1 interacts with PRKCZ [PMID 15526032, 16322752, 29491746]; SOCS1 [PMID 10707961, 10950967, 11133764, 19638576, 29674694, 29991678 and 1 more]; SOCS3 [PMID 10373548, 10707961, 10950967, 19638576].
- MAPK1 interacts with STAT6 [PMID 17433443].
- NCOA3 interacts with STAT6 [PMID 10373589, 15145939].
- NFKB1 interacts with STAT6 [PMID 9317131, 9584180].
- PIK3CA interacts with PIK3R1 [PMID 7929193, 7957566, 9113989, 9235916, 9565634, 10358772 and 28 more]; PIK3R2 [PMID 9113989, 10358772, 11313862, 19380743, 22402981, 23604317 and 6 more].
- PIK3CD interacts with PIK3R1 [PMID 9113989, 10358772, 18641334, 21827948, 22020336, 24165795 and 4 more]; PIK3R2 [PMID 9113989, 10358772, 19380743].
- PIK3R1 interacts with PTPN6 [PMID 9065461, 9452499, 10358772, 10488096, 11160222, 11337495]; RPS6KB1 [PMID 10856136, 16030287, 32814053].
- PIK3R2 interacts with PTPN6 [PMID 9065461, 10358772]; RPS6KB1 [PMID 10856136, 16030287].
- PLCG1 interacts with SHC1 [PMID 8662733, 10652211].
- PLCG2 interacts with SYK [PMID 10469124, 10981967, 12470302, 19783684].
- RELA interacts with STAT6 [PMID 9584180].
- SND1 interacts with STAT6 [PMID 12234934, 15695802, 20225206].

Genes (59): AKT1, ATF2, BAD, BCL2L1, CBL, CD40, CEBPA, CEBPB, CREBBP, CXCR4, DOK2, ELK1, EP300, ETS1, FES, GAB2, GRB2, GRK3, H3-4, H3C13, H3C14, H3C15, IL13, IL13RA1, IL2RG, IL4, IL4R, INPP5D, IRS1, IRS2, JAK1, JAK2, JAK3, MAPK1, MAPK11, MAPK14, NCOA3, NFKB1, PIK3CA, PIK3CD, PIK3R1, PIK3R2, PLCG1, PLCG2, PRKCZ, PTK2, PTPN11, PTPN6, RASA1, RELA, RPS6KB1, SHC1, SND1, SOCS1, SOCS3, SOCS5, SOS1, STAT6, SYK

Pathway: IL4